Extraglycemic Effect of SGLT-2is on Mineral and Bone Metabolism and Bone Fracture
The Extraglycemic Effect of SGLT-2is on Mineral and Bone Metabolism and Bone Fracture. Bingzi Dong, et al. Front Endocrinol (Lausanne). 2022;13:918350. PMC9302585, F1

The effect of sodium–glucose co-transporters (SGLTs) on the regulation of mineral ions in renal tubules. The SGLT-1/SGLT-2 co-transporters are mainly expressed in proximal renal tubules, regulating the reabsorption of sodium and glucose. SGLT-2 reabsorbs sodium and glucose from the lumen side of proximal tubules and acts synergistically with glucose transporters (GLUTs) to transport glucose into the blood. In addition, the Na–Pi IIa/c co-transporters are expressed in the lumen side, which synergistically regulate the transport of sodium and phosphorus. Calcium and magnesium pass through intercellular channels. In proximal tubules, the calcium-sensing receptor (CaSR) is located on the lumen side, which senses the concentration of extracellular calcium and synergy with the parathyroid hormone receptor (PTHR), which is stimulated by the parathyroid hormone (PTH), to regulate the transporter function and maintain the hemostasis of calcium/phosphate. Sodium–glucose co-transporter 2 inhibitors (SGLT-2is) increase the excretion of urinary sodium and glucose. The increased sodium delivery in distal convoluted tubules stimulates dense plaques, triggers tubulo-glomerular feedback, and shrinks the afferent glomerular arteriole. In distal convoluted tubules, the insulin receptor is expressed in the blood side. Magnesium reabsorption passes via transient receptor potential melastatin type 6 (TRPM6), and the channel activity is suppressed by insulin binding to the insulin receptor via the PI3K/Akt signaling pathway. In this way, SGLT-1 and SGLT-2 play an important role in regulating mineral metabolism.

Candidate Homo sapiens genes, from OCR of the figure and alias matching: CASR, PTH, TRPM6, TRPV5
Candidate Mus musculus genes, from OCR of the figure and alias matching: Casr, Pth, ci, Trpm6, Trpv5
